Schematic representation of metabolic pathways of dietary selenium compounds including various reactive selenium species.
Development of a hydrolysis-based small-molecule hydrogen selenide (H2Se) donor †Electronic supplementary information (ESI) available: Synthetic details, NMR spectra, HPLC experiments, crystallographic information. CCDC 1953366. For ESI and crystallographic data in CIF or other electronic format see DOI: 10.1039/c9sc04616j . Turner D. Newton, et al. Chem Sci. 2019 Dec 14;10(46):10723-10727. PMC7006510, F1

. Schematic representation of metabolic pathways of dietary selenium compounds including various reactive selenium species. Selenate (SeO42–), selenite (SeO32–), selenophosphate (H2SePO3–), selenocysteine (Sec), selenomethionine (SeMet), methylselenocysteine (MeSec), thioredoxin (Trx), thioredoxin reductase (TrxR), glutaredoxin (Grx), glutathione reductase (GR), glutathione (GSH), diglutathione (GSSG), selenodiglutathione (GSSeSG), glutathioselenol (GSSeH), selenophosphate synthetase (SPS), selenocysteine lyase (SCLY), S-adenosylmethionine (SAM), transsulfuration pathway (TSP), elemental selenium (Se0), and reactive oxygen species (ROS).
